One subsystem of iPC815, a genome-scale metabolic model of Yersinia pestis CO92: 14 reactions and 15 genes.

- L-Aspartate + ATP ⇌ 4-Phospho-L-aspartate + ADP in the cytosol. Aspartate kinase (EC 2.7.2.4), encoded by thrA or lysC or YPO_RS01600. Rhea 23779, 23777; KEGG R00480; MetaNetX MNXR96085.
- L-Aspartate 4-semialdehyde + Nicotinamide adenine dinucleotide phosphate + Phosphate ⇌ 4-Phospho-L-aspartate + H+ + Nicotinamide adenine dinucleotide phosphate - reduced in the cytosol. Aspartate-semialdehyde dehydrogenase (EC 1.2.1.11), encoded by asd. Rhea 24285, 24284; KEGG R02291; MetaNetX MNXR96039.
- L-Homoserine + Nicotinamide adenine dinucleotide phosphate ⇌ L-Aspartate 4-semialdehyde + H+ + Nicotinamide adenine dinucleotide phosphate - reduced in the cytosol. Homoserine dehydrogenase (NADPH) (EC 1.1.1.3), encoded by thrA. Rhea 15761, 15764; KEGG R01775; MetaNetX MNXR100734.
- L-Aspartate 4-semialdehyde + Pyruvate → 2,3-Dihydrodipicolinate + 2 H2O + H+ in the cytosol. Dihydrodipicolinate synthase, encoded by dapA. Rhea 14846, 14848; MetaNetX MNXR125801.
- 2,3-Dihydrodipicolinate + H+ + Nicotinamide adenine dinucleotide phosphate - reduced → Nicotinamide adenine dinucleotide phosphate + 2,3,4,5-Tetrahydrodipicolinate in the cytosol. Dihydrodipicolinate reductase (NADPH) (EC 1.3.1.26), encoded by dapB. MetaNetX MNXR134418.
- H2O + Succinyl-CoA + 2,3,4,5-Tetrahydrodipicolinate → Coenzyme A + N-Succinyl-2-L-amino-6-oxoheptanedioate in the cytosol. Tetrahydrodipicolinate succinylase (EC 2.3.1.117), encoded by dapD. Rhea 17325, 17327; KEGG R04365; MetaNetX MNXR104806.
- L-Glutamate + N-Succinyl-2-L-amino-6-oxoheptanedioate → 2-Oxoglutarate + N-Succinyl-LL-2,6-diaminoheptanedioate in the cytosol. Succinyldiaminopimelate transaminase (EC 2.6.1.17), encoded by YPO_RS10805. Rhea 11960, 11961; KEGG R04475; MetaNetX MNXR104301.
- H2O + N-Succinyl-LL-2,6-diaminoheptanedioate → LL-2,6-Diaminoheptanedioate + Succinate in the cytosol. Succinyl-diaminopimelate desuccinylase (EC 3.5.1.18), encoded by dapE. Rhea 22611, 22608; KEGG R02734; MetaNetX MNXR104300.
- LL-2,6-Diaminoheptanedioate ⇌ Meso-2,6-Diaminoheptanedioate in the cytosol. Diaminopimelate epimerase (EC 5.1.1.7), encoded by dapF. Rhea 15396, 15395; KEGG R02735; MetaNetX MNXR97143.
- Meso-2,6-Diaminoheptanedioate + H+ → CO2 + L-Lysine in the cytosol. Diaminopimelate decarboxylase (EC 4.1.1.20), encoded by lysA. Rhea 15101, 15104; KEGG R00451; MetaNetX MNXR97141.
- ATP + L-Homoserine → ADP + H+ + O-Phospho-L-homoserine in the cytosol. Homoserine kinase (EC 2.7.1.39), encoded by thrB. Rhea 13985, 13987; KEGG R01771; MetaNetX MNXR100737.
- H2O + O-Phospho-L-homoserine → Phosphate + L-Threonine in the cytosol. Threonine synthase (EC 4.2.3.1), encoded by thrC. Rhea 10842, 10841; KEGG R01466; MetaNetX MNXR104846.
- L-Threonine ⇌ Acetaldehyde + Glycine in the cytosol. Threonine aldolase (EC 4.1.2.5, 4.1.2.48), encoded by glyA or ltaE. Rhea 19625, 19626; KEGG R00751; MetaNetX MNXR104833.
- L-Allo-threonine → Acetaldehyde + Glycine in the cytosol. L-allo-Threonine Aldolase, encoded by glyA or ltaE.

Genes: asd, thrA, lysC, YPO_RS01600, lysA, dapF, dapB, dapA, thrB, dapE, dapD, glyA, ltaE, thrC, YPO_RS10805

Subsystem: Threonine and Lysine Metabolism